4alpha-formylergosta-7,24(24(1))-dien-3beta-ol,ferrocytochrome-b5:oxygen oxidoreductase
KEGG reaction R12374

Equation
4alpha-Formylergosta-7,24(24(1))-dien-3beta-ol + 2 Ferrocytochrome b5 + Oxygen + 2 H+ <=> 3beta-Hydroxyergosta-7,24(24(1))-dien-4alpha-carboxylate + 2 Ferricytochrome b5 + H2O

Compounds
  H2O (C00001, H2O)
  Oxygen (C00007, O2)
  H+ (C00080, H)
  Ferricytochrome b5 (C00996)
  Ferrocytochrome b5 (C00999)
  4alpha-Formylergosta-7,24(24(1))-dien-3beta-ol (C22118, C29H46O2)
  3beta-Hydroxyergosta-7,24(24(1))-dien-4alpha-carboxylate (C22119, C29H46O3)

Substrate-product pairs
  4alpha-Formylergosta-7,24(24(1))-dien-3beta-ol / 3beta-Hydroxyergosta-7,24(24(1))-dien-4alpha-carboxylate (RC01453)

Enzymes
  plant 4alpha-monomethylsterol monooxygenase (EC 1.14.18.11)

Comment
  the last step of three-step reaction (see R12378, R12372+R12373+R12374)
